Pathway: L-arginine degradation via ADI pathway
Organism: Mycobacterium tuberculosis (strain ATCC 25177 / H37Ra)

Class: Amino-acid degradation

Sub-pathway: carbamoyl phosphate from L-arginine
Step 1 of 2: Arginine deiminase, gene arcA (MRA_1010), UniProt A5U144, EC 3.5.3.6
  L-arginine + H2O = L-citrulline + NH4(+) [RHEA:19597]
  Location: Cytoplasm
  Evidence for the pathway: by sequence model
